A drug

Efficacy:
  Pharmaceutic aid (ointment base)

Name of this drug: Soybean oil, hydrogenated (NF)
KEGG drug D09004

Classification:
  Rx-to-OTC switch list in the USA [br08315.html]

Cross-references:
  CAS: 8016-70-4
  PubChem: 96025687
  » Japanese version   » Back
